3',5'-cyclic-nucleotide phosphodiesterase
Rhea reaction RHEA:25277

Enzyme classification: EC 3.1.4.17, 3',5'-cyclic-nucleotide phosphodiesterase; EC 3.1.4.53, 3',5'-cyclic-AMP phosphodiesterase
Equation: 3',5'-cyclic AMP + H2O = AMP + H(+)
Left side:
- 3',5'-cyclic AMP [3',5'-cyclic AMP(1−)]: CHEBI:58165; formula C10H11N5O6P, charge -1; SMILES Nc1ncnc2c1ncn2[C@@H]1O[C@@H]2COP(=O)([O-])O[C@H]2[C@H]1O
- H2O [water]: CHEBI:15377; formula H2O, charge 0; SMILES O
Right side:
- AMP [adenosine 5'-monophosphate(2−)]: CHEBI:456215; formula C10H12N5O7P, charge -2; SMILES Nc1ncnc2c1ncn2[C@@H]1O[C@H](COP(=O)([O-])[O-])[C@@H](O)[C@H]1O
- H(+) [hydron]: CHEBI:15378; formula H, charge 1; SMILES [H+]
Reaction SMILES (left to right): NC1=C2N=CN([C@@H]3O[C@@H]4COP(=O)([O-])O[C@H]4[C@H]3O)C2=NC=N1.[H]O[H]>>NC1=NC=NC2=C1N=CN2[C@@H]1O[C@H](COP(=O)([O-])[O-])[C@@H](O)[C@H]1O.[H+]
Status: approved, chemically balanced.
Gene Ontology function: GO:0004115 3',5'-cyclic-AMP phosphodiesterase activity
Cross-references: Reactome R-HSA-111955.3; Reactome R-HSA-111962.3; Reactome R-HSA-162425.5; Reactome R-HSA-418553.3; Reactome R-HSA-9629675.4; Reactome R-HSA-9644869.3; Reactome R-HSA-9705507.2; Reactome R-HSA-9708261.2; Reactome R-HSA-9865748.1; EcoCyc RXN0-5038; MetaCyc RXN0-5038; KEGG R00191
Specific form of: a nucleoside 3',5'-cyclic phosphate + H2O = a nucleoside 5'-phosphate + H(+) (RHEA:14653)

Enzymes curated in Swiss-Prot (79 proteins, 20 organisms):
- Bos taurus (Bovine): PDE2A, cGMP-dependent 3',5'-cyclic phosphodiesterase (P14099; physiological direction left-to-right; experimental; PMID:1654333, PMID:6276403); PDE1A, Dual specificity calcium/calmodulin-dependent 3',5'-cyclic nucleotide phosphodiesterase 1A (P14100; physiological direction left-to-right; by similarity); PDE1B, Dual specificity calcium/calmodulin-dependent 3',5'-cyclic nucleotide phosphodiesterase 1B (Q01061; physiological direction left-to-right; experimental; PMID:1326531); PRUNE1, Exopolyphosphatase PRUNE1 (Q5E9Y6; physiological direction left-to-right; by similarity)
- Dictyostelium discoideum (Social amoeba): pdsA, cAMP/cGMP-dependent 3',5'-cAMP/cGMP phosphodiesterase A (P12019); regA, 3',5'-cyclic-nucleotide phosphodiesterase regA (Q23917); pde7, cAMP/cGMP-dependent 3',5'-cAMP/cGMP phosphodiesterase 7 (Q54HY0; physiological direction left-to-right; experimental; PMID:17040207); Pde4, 3',5'-cyclic-AMP phosphodiesterase 4 (Q86H13; physiological direction left-to-right; experimental; PMID:16644729); pdeE, cAMP/cGMP-dependent 3',5'-cAMP/cGMP phosphodiesterase B (Q8MM62; physiological direction left-to-right; experimental; PMID:12574165)
- Drosophila melanogaster (Fruit fly): Pde1c, Dual specificity calcium/calmodulin-dependent 3',5'-cyclic nucleotide phosphodiesterase 1 (B7YZV4; physiological direction left-to-right; experimental; PMID:15673286); dnc, 3',5'-cyclic-AMP phosphodiesterase (P12252; physiological direction left-to-right; experimental; PMID:1660926); Pde8, High affinity cAMP-specific and IBMX-insensitive 3',5'-cyclic phosphodiesterase 8 (Q6NNF2; by similarity); dnc, 3',5'-cyclic-AMP phosphodiesterase, isoform F (Q8IRU4; by similarity); Pde11, Dual 3',5'-cyclic-AMP and -GMP phosphodiesterase 11 (Q9VJ79; physiological direction left-to-right; experimental; PMID:15673286); dnc, 3',5'-cyclic-AMP phosphodiesterase, isoforms N/G (Q9W4S9; by similarity); dnc, 3',5'-cyclic-AMP phosphodiesterase, isoform I (Q9W4T4; experimental; PMID:1660926)
- Escherichia coli (strain K12): cpdA, 3',5'-cyclic adenosine monophosphate phosphodiesterase CpdA (P0AEW4; experimental; PMID:8810311)
- Homo sapiens (Human): PDE2A, cGMP-dependent 3',5'-cyclic phosphodiesterase (O00408; physiological direction left-to-right; experimental; PMID:15938621, PMID:29392776, PMID:9210593); PDE8A, High affinity cAMP-specific and IBMX-insensitive 3',5'-cyclic phosphodiesterase 8A (O60658; by similarity); PDE8B, High affinity cAMP-specific and IBMX-insensitive 3',5'-cyclic phosphodiesterase 8B (O95263; experimental; PMID:12681444); ENPP1, Ectonucleotide pyrophosphatase/phosphodiesterase family member 1 (P22413; physiological direction left-to-right; experimental; PMID:28011303); PDE4A, 3',5'-cyclic-AMP phosphodiesterase 4A (P27815; physiological direction left-to-right; experimental; PMID:11566027, PMID:2160582); PDE1A, Dual specificity calcium/calmodulin-dependent 3',5'-cyclic nucleotide phosphodiesterase 1A (P54750; physiological direction left-to-right; experimental; PMID:8557689); PDE1B, Dual specificity calcium/calmodulin-dependent 3',5'-cyclic nucleotide phosphodiesterase 1B (Q01064; physiological direction left-to-right; experimental; PMID:15260978, PMID:8855339, PMID:9419816); PDE4B, 3',5'-cyclic-AMP phosphodiesterase 4B (Q07343; physiological direction left-to-right; experimental; PMID:15260978, PMID:17519386, PMID:8392015, PMID:9371714); PDE4C, 3',5'-cyclic-AMP phosphodiesterase 4C (Q08493; physiological direction left-to-right; experimental; PMID:7843419); PDE4D, 3',5'-cyclic-AMP phosphodiesterase 4D (Q08499; physiological direction left-to-right; experimental; PMID:9371713); PDE3B, cGMP-inhibited 3',5'-cyclic phosphodiesterase 3B (Q13370; physiological direction left-to-right; experimental; PMID:14592490); PDE7A, High affinity 3',5'-cyclic-AMP phosphodiesterase 7A (Q13946; experimental; PMID:8389765, PMID:9195912); PDE1C, Dual specificity calcium/calmodulin-dependent 3',5'-cyclic nucleotide phosphodiesterase 1C (Q14123; physiological direction left-to-right; experimental; PMID:29860631, PMID:8557689); PDE3A, cGMP-inhibited 3',5'-cyclic phosphodiesterase 3A (Q14432; physiological direction left-to-right; experimental; PMID:1315035, PMID:25961942, PMID:8155697, PMID:8695850); PRUNE1, Exopolyphosphatase PRUNE1 (Q86TP1; physiological direction left-to-right; experimental; PMID:14998490, PMID:17655525); PDE11A, Dual 3',5'-cyclic-AMP and -GMP phosphodiesterase 11A (Q9HCR9; experimental; PMID:10725373, PMID:10906126, PMID:11050148, PMID:16330539); PDE7B, 3',5'-cyclic-AMP phosphodiesterase 7B (Q9NP56; experimental; PMID:10814504, PMID:10872825); PDE10A, cAMP and cAMP-inhibited cGMP 3',5'-cyclic phosphodiesterase 10A (Q9Y233; experimental; PMID:10373451, PMID:10393245, PMID:16330539, PMID:17389385, PMID:27058447)
- Mus musculus (Mouse): Pde8b, High affinity cAMP-specific and IBMX-insensitive 3',5'-cyclic phosphodiesterase 8B (E9Q4S1); Pde8a, High affinity cAMP-specific and IBMX-insensitive 3',5'-cyclic phosphodiesterase 8A (O88502; physiological direction left-to-right; experimental; PMID:9671792); Pde4a, 3',5'-cyclic-AMP phosphodiesterase 4A (O89084; physiological direction left-to-right; experimental; PMID:11267656); Enpp1, Ectonucleotide pyrophosphatase/phosphodiesterase family member 1 (P06802; physiological direction left-to-right; by similarity); Pde11a, Dual 3',5'-cyclic-AMP and -GMP phosphodiesterase 11A (P0C1Q2; by similarity); Pde7a, High affinity 3',5'-cyclic-AMP phosphodiesterase 7A (P70453; experimental; PMID:11027622); Pde4d, 3',5'-cyclic-AMP phosphodiesterase 4D (Q01063; physiological direction left-to-right; by similarity); Pde1b, Dual specificity calcium/calmodulin-dependent 3',5'-cyclic nucleotide phosphodiesterase 1B (Q01065; physiological direction left-to-right; by similarity); Pde4c, 3',5'-cyclic-AMP phosphodiesterase 4C (Q3UEI1; physiological direction left-to-right; by similarity); Pde3b, cGMP-inhibited 3',5'-cyclic phosphodiesterase 3B (Q61409; physiological direction left-to-right; experimental; PMID:10454575); Pde1a, Dual specificity calcium/calmodulin-dependent 3',5'-cyclic nucleotide phosphodiesterase 1A (Q61481; physiological direction left-to-right; experimental; PMID:15901640); Pde1c, Dual specificity calcium/calmodulin-dependent 3',5'-cyclic nucleotide phosphodiesterase 1C (Q64338; physiological direction left-to-right; experimental; PMID:8810348); Prune1, Exopolyphosphatase PRUNE1 (Q8BIW1; physiological direction left-to-right; by similarity); Pde10a, cAMP and cAMP-inhibited cGMP 3',5'-cyclic phosphodiesterase 10A (Q8CA95; experimental; PMID:10359840); Pde2a, cGMP-dependent 3',5'-cyclic phosphodiesterase (Q922S4; physiological direction left-to-right; experimental; PMID:21724846); Pde7b, 3',5'-cyclic-AMP phosphodiesterase 7B (Q9QXQ1; experimental; PMID:10872825); Pde3a, cGMP-inhibited 3',5'-cyclic phosphodiesterase 3A (Q9Z0X4; physiological direction left-to-right; experimental; PMID:11420239)
- Mycobacterium tuberculosis (strain ATCC 25618 / H37Rv): Rv0805, cAMP/cGMP dual specificity phosphodiesterase Rv0805 (P9WP65; experimental; PMID:16313172, PMID:18757371, PMID:19801656)
- Nostoc sp. (strain PCC 7120 / SAG 25.82 / UTEX 2576): alr5338, 3',5'-cyclic-nucleotide phosphodiesterase alr5338 (Q8YLG0; experimental)
- Plasmodium falciparum (isolate 3D7): PDEbeta, Dual 3',5'-cyclic-AMP and -GMP phosphodiesterase beta (Q8I6Z7; experimental; PMID:30794532)
- Pseudomonas aeruginosa: cpdA, 3',5'-cyclic adenosine monophosphate phosphodiesterase CpdA (D4P095; experimental; PMID:20348254)
- Rattus norvegicus (Rat): Pde7a, High affinity 3',5'-cyclic-AMP phosphodiesterase 7A (O08593; by similarity); Pde4d, 3',5'-cyclic-AMP phosphodiesterase 4D (P14270; physiological direction left-to-right; by similarity); Pde4c, 3',5'-cyclic-AMP phosphodiesterase 4C (P14644; physiological direction left-to-right; by similarity); Pde4b, 3',5'-cyclic-AMP phosphodiesterase 4B (P14646; physiological direction left-to-right; experimental; PMID:12441002); Pde4a, 3',5'-cyclic-AMP phosphodiesterase 4A (P54748; physiological direction left-to-right; experimental; PMID:21323643); Pde2a, cGMP-dependent 3',5'-cyclic phosphodiesterase (Q01062; physiological direction left-to-right; by similarity); Pde1b, Dual specificity calcium/calmodulin-dependent 3',5'-cyclic nucleotide phosphodiesterase 1B (Q01066; physiological direction left-to-right; by similarity); Pde3a, cGMP-inhibited 3',5'-cyclic phosphodiesterase 3A (Q62865; physiological direction left-to-right; by similarity); Pde3b, cGMP-inhibited 3',5'-cyclic phosphodiesterase 3B (Q63085; physiological direction left-to-right; experimental; PMID:9631240); Pde1c, Dual specificity calcium/calmodulin-dependent 3',5'-cyclic nucleotide phosphodiesterase 1C (Q63421; physiological direction left-to-right; experimental; PMID:7568196); Prune1, Exopolyphosphatase PRUNE1 (Q6AYG3; physiological direction left-to-right; by similarity); Pde11a, Dual 3',5'-cyclic-AMP and -GMP phosphodiesterase 11A (Q8VID6; experimental; PMID:11502204); Enpp1, Ectonucleotide pyrophosphatase/phosphodiesterase family member 1 (Q924C3; physiological direction left-to-right; by similarity); Pde10a, cAMP and cAMP-inhibited cGMP 3',5'-cyclic phosphodiesterase 10A (Q9QYJ6; experimental; PMID:10583409)
- Saccharomyces cerevisiae (strain ATCC 204508 / S288c) (Baker's yeast): PDE2, 3',5'-cyclic-nucleotide phosphodiesterase 2 (P06776; physiological direction left-to-right; experimental; PMID:3025832)
- Caenorhabditis elegans: pde-4, Probable 3',5'-cyclic-AMP phosphodiesterase pde-4 (Q22000; by similarity)
- Cavia porcellus (Guinea pig): PDE4A, 3',5'-cyclic-AMP phosphodiesterase 4A (O89085; physiological direction left-to-right; by similarity)
- Cricetulus griseus (Chinese hamster) (Cricetulus barabensis griseus): PDE1B1, Dual specificity calcium/calmodulin-dependent 3',5'-cyclic nucleotide phosphodiesterase 1B (Q64395; physiological direction left-to-right; by similarity)
- Escherichia coli O157:H7: cpdA, 3',5'-cyclic adenosine monophosphate phosphodiesterase CpdA (P0AEW5; by sequence model)
- Haemophilus influenzae (strain ATCC 51907 / DSM 11121 / KW20 / Rd): cpdA, 3',5'-cyclic adenosine monophosphate phosphodiesterase CpdA (P44685; by sequence model)
- Mycobacterium tuberculosis (strain CDC 1551 / Oshkosh): icc, cAMP/cGMP dual specificity phosphodiesterase MT0825 (P9WP64; by similarity)
- Takifugu rubripes (Japanese pufferfish) (Fugu rubripes): pde11a, Dual 3',5'-cyclic-AMP and -GMP phosphodiesterase 11A (Q1KKS3; by similarity)
- Vibrio vulnificus (strain CMCP6): cpdA, 3',5'-cyclic adenosine monophosphate phosphodiesterase CpdA (Q8DEI1; by sequence model)

Literature: PMID:19801656, PMID:8810311, PMID:12681444, PMID:16313172, PMID:1660926, PMID:27975297, PMID:20348254
